pyruvate dehydrogenase complex

Organism: Mycoplasma genitalium G37
Source: MgenCyc 16.0

Identifier: PYRUVDEHYD_PWY
Pathway class: Pathway
